ZFHX3 (zinc finger homeobox 3)
Homo sapiens, CollecTRI2

Regulator class: DNA-binding transcription factor
Content: signed links from curated resources and from text mining of abstracts (ExTRI2); counts in brackets are statements of an increase or a decrease

Activated targets (18):
- APP (amyloid beta precursor protein): ExTRI2 (2 up, 0 down); PMID 25079792
- CD24 (CD24 molecule): ExTRI2; PMID 33217982
- CD44 (CD44 molecule (IN blood group)): ExTRI2 (3 up, 0 down); PMID 23251482, 23159610, 33217982
- CDKN1A (cyclin dependent kinase inhibitor 1A): ExTRI2, TRRUST, GEREDB, NTNU Curated (9 up, 0 down); PMID 14978340, 15750593, 20599712
- COL3A1 (collagen type III alpha 1 chain): GOA
- CSN2 (casein beta): ExTRI2 (2 up, 0 down); PMID 27129249
- ITGA6 (integrin subunit alpha 6): ExTRI2; PMID 23159610
- ITGA8 (integrin subunit alpha 8): GOA
- KRT14 (keratin 14): ExTRI2; PMID 23251482
- KRT18 (keratin 18): ExTRI2; PMID 22644989
- KRT5 (keratin 5): ExTRI2; PMID 23251482
- NEDD4L (NEDD4 like E3 ubiquitin protein ligase): ExTRI2; PMID 34884836
- NEUROD1 (neuronal differentiation 1): ExTRI2, GEREDB (2 up, 0 down); PMID 16251211
- PDGFRB (platelet derived growth factor receptor beta): ExTRI2, GOA (3 up, 0 down); PMID 20876357
- POU1F1 (POU class 1 homeobox 1): ExTRI2; PMID 18272476, 18594277
- PRLR (prolactin receptor): ExTRI2 (2 up, 0 down); PMID 27129249
- TBX3 (T-box transcription factor 3): ExTRI2 (3 up, 0 down); PMID 33217982
- VEGFA (vascular endothelial growth factor A): ExTRI2; PMID 32277050

Repressed targets (18):
- AFP (alpha fetoprotein): ExTRI2, TRRUST, GOA, SIGNOR, GEREDB, NTNU Curated (0 up, 27 down); PMID 14654895, 15750593, 11314020, 11786962, 15671546, 7507206, 18312352, 17671116 and 4 more
- ANPEP (alanyl aminopeptidase, membrane): GEREDB, NTNU Curated; PMID 10623580
- CCND1 (cyclin D1): GEREDB; PMID 11312261
- KCNA4 (potassium voltage-gated channel subfamily A member 4): ExTRI2; PMID 26930642
- KCNA5 (potassium voltage-gated channel subfamily A member 5): ExTRI2; PMID 26930642
- KCNJ5 (potassium inwardly rectifying channel subfamily J member 5): ExTRI2; PMID 26930642
- MUC5AC (mucin 5AC, oligomeric mucus/gel-forming): ExTRI2, HTRI, TRRUST, DoRothEA_A (0 up, 6 down); PMID 17330845
- MYB (MYB proto-oncogene, transcription factor): ExTRI2, TRRUST (0 up, 3 down); PMID 15750593, 10318867
- MYC (MYC proto-oncogene, bHLH transcription factor): ExTRI2 (3 up, 3 down); PMID 30979864, 33217982
- MYOD1 (myogenic differentiation 1): GEREDB; PMID 11312261
- MYOG (myogenin): GEREDB; PMID 11312261
- NES (nestin): ExTRI2, GEREDB (0 up, 2 down); PMID 16251211
- NKX2-5 (NK2 homeobox 5): ExTRI2; PMID 34884836, 26267381
- PIAS3 (protein inhibitor of activated STAT 3): ExTRI2; PMID 24857987
- PITX2 (paired like homeodomain 2): ExTRI2; PMID 34884836
- SCN5A (sodium voltage-gated channel alpha subunit 5): ExTRI2 (0 up, 3 down); PMID 34884836
- TBX5 (T-box transcription factor 5): ExTRI2; PMID 34884836, 26267381
- VIM (vimentin): ExTRI2; PMID 36613756

Targets with no sign in the literature, given a positive sign by the database's default rules (7):
- AKT1 (AKT serine/threonine kinase 1): ExTRI2; PMID 24934715
- ALB (albumin): ExTRI2; PMID 7507206
- FSHB (follicle stimulating hormone subunit beta): ExTRI2; PMID 24934715
- IGF1 (insulin like growth factor 1): ExTRI2; PMID 24934715
- NPPA (natriuretic peptide A): ExTRI2; PMID 26267381
- TRPV6 (transient receptor potential cation channel subfamily V member 6): ExTRI2; PMID 31519324
- WNT5A (Wnt family member 5A): ExTRI2; PMID 36476423
